a 2-acyl-sn-glycero-3-phospho-D-myo-inositol + an acyl-CoA = a 1,2-diacyl-sn-glycero-3-phospho-(1D-myo-inositol) + CoA
Rhea reaction RHEA:35271

Left side:
- a 2-acyl-sn-glycero-3-phospho-D-myo-inositol [2-acyl-sn-glycero-3-phospho-1D-myo-inositol(1−)]: CHEBI:64872; formula C10H17O12PR, charge -1; SMILES *C(=O)O[C@H](CO)COP(=O)([O-])O[C@@H]1[C@H](O)[C@H](O)[C@@H](O)[C@H](O)[C@H]1O
- an acyl-CoA [acyl-CoA(4−)]: CHEBI:58342; formula C22H31N7O17P3SR, charge -4; SMILES [1*]C(=O)SCCNC(=O)CCNC(=O)[C@H](O)C(C)(C)COP(=O)([O-])OP(=O)([O-])OC[C@H]1O[C@@H](n2cnc3c(N)ncnc32)[C@H](O)[C@@H]1OP(=O)([O-])[O-]
Right side:
- a 1,2-diacyl-sn-glycero-3-phospho-(1D-myo-inositol) [1-phosphatidyl-1D-myo-inositol(1−)]: CHEBI:57880; formula C11H16O13PR2, charge -1; SMILES *C(=O)OC[C@H](COP(=O)([O-])O[C@@H]1[C@H](O)[C@H](O)[C@@H](O)[C@H](O)[C@H]1O)OC(*)=O
- CoA [coenzyme A(4−)]: CHEBI:57287; formula C21H32N7O16P3S, charge -4; SMILES CC(C)(COP(=O)([O-])OP(=O)([O-])OC[C@H]1O[C@@H](n2cnc3c(N)ncnc32)[C@H](O)[C@@H]1OP(=O)([O-])[O-])[C@@H](O)C(=O)NCCC(=O)NCCS
Reaction SMILES (left to right): *C(=O)O[C@H](CO)COP(=O)([O-])O[C@@H]1[C@H](O)[C@H](O)[C@@H](O)[C@H](O)[C@H]1O.[1*]C(=O)SCCNC(=O)CCNC(=O)[C@H](O)C(C)(C)COP(=O)([O-])OP(=O)([O-])OC[C@H]1O[C@@H](N2C=NC3=C2N=CN=C3N)[C@H](O)[C@@H]1OP(=O)([O-])[O-]>>*C(=O)OC[C@H](COP(=O)([O-])O[C@@H]1[C@H](O)[C@H](O)[C@@H](O)[C@H](O)[C@H]1O)OC(*)=O.CC(C)(COP(=O)([O-])OP(=O)([O-])OC[C@H]1O[C@@H](N2C=NC3=C2N=CN=C3N)[C@H](O)[C@@H]1OP(=O)([O-])[O-])[C@@H](O)C(=O)NCCC(=O)NCCS
Status: approved, chemically balanced.
Cross-references: Reactome R-HSA-1482626.2
General form of 1 reaction(s):
- a 2-acyl-sn-glycero-3-phospho-D-myo-inositol + octadecanoyl-CoA = 1-octadecanoyl-2-acyl-sn-glycero-3-phospho-1D-myo-inositol + CoA (RHEA:43964)

Enzymes curated in Swiss-Prot (1 proteins, 1 organisms):
- Caenorhabditis elegans: bus-18, Lysophosphatidylinositol acyltransferase 10 (Q20800; physiological direction left-to-right; experimental; PMID:20668164)

Literature: PMID:20668164
